G cgb00561 in Corynebacterium glutamicum ATCC 13032
Subsystem of iCBG21FR (BioModels MODEL2102050001), a genome-scale metabolic model of Corynebacterium glutamicum ATCC 13032. It holds 21 reactions and 15 genes.

- 4-Aminobutanal + H2O + NAD+ → 4-Aminobutanoate + NADH + 2 H+ in the cytosol. Aminobutyraldehyde dehydrogenase (EC 1.2.1.3, 1.2.1.-, 1.2.1.19), encoded by lcl_NC_006958_1_prot_WP_011013661_1_441 or lcl_NC_006958_1_prot_WP_011013720_1_527 or lcl_NC_006958_1_prot_WP_011015295_1_2545.
- Palmitoyl-ACP (n-C16:0ACP) + 1-hexadecanoyl-sn-glycerol 3-phosphate → Acyl carrier protein + 1,2-dihexadecanoyl-sn-glycerol 3-phosphate in the cytosol. 1-hexadecanoyl-sn-glycerol 3-phosphate O-acyltransferase (n-C16:0) (EC 2.3.1.51), encoded by lcl_NC_006958_1_prot_WP_011014941_1_2077.
- Acetaldehyde + H+ + NADPH → NADP+ + Ethanol in the cytosol. Alcohol dehydrogenase (ethanol, NADP) (EC 1.1.1.71, 1.1.1.184, 1.1.1.2, 1.1.1.1, 1.1.1.21), encoded by lcl_NC_006958_1_prot_WP_011013571_1_326.
- NAD+ + H2O + Formaldehyde → NADH + 2 H+ + Formate in the cytosol. Aldehyde dehydrogenase  formaldehyde  NAD (EC 1.2.1.46), encoded by lcl_NC_006958_1_prot_WP_003863269_1_315 or lcl_NC_006958_1_prot_WP_011013571_1_326 or lcl_NC_006958_1_prot_WP_011013720_1_527 or lcl_NC_006958_1_prot_WP_011015295_1_2545.
- NAD+ + H2O + Acetaldehyde → NADH + Acetate + 2 H+ in the cytosol. Aldehyde dehydrogenase (acetaldehyde, NAD) (EC 1.2.1.5, 1.2.1.3), encoded by lcl_NC_006958_1_prot_WP_011013720_1_527 or lcl_NC_006958_1_prot_WP_011015295_1_2545 or lcl_NC_006958_1_prot_WP_011015386_1_2669 or lcl_NC_006958_1_prot_WP_011265946_1_2345.
- H2O + Acetaldehyde + NADP+ → Acetate + NADPH + 2 H+ in the cytosol. Aldehyde dehydrogenase (acetaldehyde, NADP) (EC 1.2.1.5, 1.2.1.4, 1.2.1.-), encoded by lcl_NC_006958_1_prot_WP_011013720_1_527 or lcl_NC_006958_1_prot_WP_011015386_1_2669.
- H2O + NAD+ + Propanal → NADH + Propionate (n-C3:0) + 2 H+ in the cytosol. Aldehyde dehydrogenase  propanal  NAD, encoded by lcl_NC_006958_1_prot_WP_011013720_1_527 or lcl_NC_006958_1_prot_WP_011015295_1_2545.
- Aminoacetaldehyde + NAD+ + H2O → NADH + H+ + Glycine in the cytosol. Aldehyde dehydrogenase  aminoacetaldehyde  NAD, encoded by lcl_NC_006958_1_prot_WP_011013720_1_527 or lcl_NC_006958_1_prot_WP_011015295_1_2545.
- H2O + NAD+ + Butanal → NADH + 2 H+ + Butyrate (n-C4:0) in the cytosol. Aldehyde dehydrogenase (butanal, NAD), encoded by lcl_NC_006958_1_prot_WP_011013720_1_527 or lcl_NC_006958_1_prot_WP_011015295_1_2545.
- NAD+ + H2O + Hexanal → NADH + 2 H+ + Hexanoate (n-C6:0) in the cytosol. Aldehyde dehydrogenase  hexanal  NAD (EC 1.2.1.5, 1.2.1.36, 1.2.1.3, 1.2.1.48), encoded by lcl_NC_006958_1_prot_WP_011013720_1_527 or lcl_NC_006958_1_prot_WP_011015295_1_2545.
- NAD+ + H2O + Betaine aldehyde → NADH + 2 H+ + Glycine betaine in the cytosol. Betaine-aldehyde dehydrogenase (EC 1.2.1.8), encoded by lcl_NC_006958_1_prot_WP_011013720_1_527.
- H2O + Betaine aldehyde + NADP+ → 2 H+ + NADPH + Glycine betaine in the cytosol. Betaine-aldehyde dehydrogenase (EC 1.2.1.8), encoded by lcl_NC_006958_1_prot_WP_011013720_1_527.
- Glycolaldehyde + H2O + NAD+ → NADH + 2 H+ + Glycolate in the cytosol. Glycolaldehyde dehydrogenase (EC 1.2.1.21), encoded by lcl_NC_006958_1_prot_WP_011013720_1_527 or lcl_NC_006958_1_prot_WP_011015295_1_2545.
- Glyoxylate + H2O + NAD+ → NADH + 2 H+ + Oxalate in the cytosol. Glyoxylate oxidase, encoded by lcl_NC_006958_1_prot_WP_011013720_1_527 or lcl_NC_006958_1_prot_WP_011015295_1_2545 or lcl_NC_006958_1_prot_WP_011015386_1_2669.
- D-Glyceraldehyde + NAD+ + H2O → (R)-Glycerate + NADH + 2 H+ in the cytosol. D-Glyceraldehyde dehydrogenase (EC 1.2.1.3), encoded by lcl_NC_006958_1_prot_WP_011013720_1_527 or lcl_NC_006958_1_prot_WP_011015295_1_2545 or lcl_NC_006958_1_prot_WP_011015386_1_2669.
- ATP + (R)-Glycerate → H+ + ADP + 3-Phospho-D-glycerate in the cytosol. Glycerate kinase (EC 2.7.1.31), encoded by lcl_NC_006958_1_prot_WP_011014866_1_1973 or lcl_NC_006958_1_prot_WP_080558832_1_1792.
- ATP + (R)-Glycerate → H+ + ADP + D-Glycerate 2-phosphate in the cytosol. Glycerate kinase (EC 2.7.1.165, 2.7.1.31), encoded by lcl_NC_006958_1_prot_WP_011014866_1_1973.
- ATP + Glycerol → H+ + ADP + Glycerol 3-phosphate in the cytosol. Glycerol kinase (EC 2.7.1.30), encoded by lcl_NC_006958_1_prot_WP_003857839_1_2760.
- L-Lactaldehyde + NAD+ + H2O → NADH + 2 H+ + L-Lactate in the cytosol. Lactaldehyde dehydrogenase (EC 1.2.1.22), encoded by lcl_NC_006958_1_prot_WP_011013720_1_527 or lcl_NC_006958_1_prot_WP_011015295_1_2545 or lcl_NC_006958_1_prot_WP_011015386_1_2669.
- H2O + D-Mannose 6-phosphate → D-Mannose + Phosphate in the cytosol. Mannose 6-phosphate phosphatase, encoded by lcl_NC_006958_1_prot_WP_003858506_1_891 or lcl_NC_006958_1_prot_WP_011014344_1_1371.
- H2O + NADP+ + Succinic semialdehyde → Succinate + 2 H+ + NADPH in the cytosol. Succinate-semialdehyde dehydrogenase (NADP) (EC 1.2.1.79, 1.2.1.16), encoded by lcl_NC_006958_1_prot_WP_011013348_1_51 or lcl_NC_006958_1_prot_WP_011013720_1_527 or lcl_NC_006958_1_prot_WP_011015326_1_2588.